Pathway figure: MCSs regulating cholesterol trafficking to the ER
Paper: Adenovirus Reveals New Pathway for Cholesterol Egress from the Endolysosomal System. Cathleen Carlin, et al. Int J Mol Sci. 2020 Aug;21(16):5808. PMC7460884, F3
Candidate Homo sapiens genes, from OCR of the figure and alias matching: NPC2, NPC1, GRAMD1B, VAPA, VAPB

Caption: MCSs regulating cholesterol trafficking to the ER. (A) NPC1 appears to improve the kinetics of NPC2-mediated cholesterol insertion into late endosome/lysosome (LE/Lys)-limiting membranes, and to also participate in MCS formation through its interactions with ER membrane-anchored LTPs (GramD1b and oxysterol-binding protein (OSBP)-related protein 5 (ORP5)) that have both been shown to be essential for cholesterol transport. (B) ORP1L adopts a conformation that occludes its VAPA binding site in response to increasing levels of endosomal cholesterol. (C) Mechanisms that bypass NPC1 deficiency: (1) RIDα protein localized to endosomal membranes induces formation of ORP1L–VAPA MCSs that appear to mediate spontaneous cholesterol transfer to the ER following its insertion into limiting membranes by NPC2 under cholesterol-loading conditions. (2) The sterol-binding domain (SBD) in the ORP1L–ORD lid is dispensable in the RIDα pathway. (3) SBD-deleted ORP1L also reconstitutes ACAT-driven lipid droplet formation in NPC1-deficent cells independently of RIDα. (D) Mutations ablating the ORP1L FFAT (two phenylalanines (FF) in an acidic tract) binding motif inhibit ACAT-driven lipid droplet formation in NPC1-deficent cells with ectopic RIDα expression. Inset: ORP1L domain structure. PH, Pleckstrin homology; FFAT, two phenylalanines (FF) in an acidic tract; SBD, sterol-binding domain located in lid at entrance to oxysterol-binding protein (OSBP)-related domain (ORD).
